Pathway: IMP biosynthesis via de novo pathway
Organism: Mycobacterium avium (strain 104)

Class: Purine metabolism

Sub-pathway: 5-amino-1-(5-phospho-D-ribosyl)imidazole from N(2)-formyl-N(1)-(5-phospho-D-ribosyl)glycinamide
Step 1 of 2: Phosphoribosylformylglycinamidine synthase subunit PurL, gene purL (MAV_0744), UniProt A0QAT1, EC 6.3.5.3
  N(2)-formyl-N(1)-(5-phospho-beta-D-ribosyl)glycinamide + L-glutamine + ATP + H2O = 2-formamido-N(1)-(5-O-phospho-beta-D-ribosyl)acetamidine + L-glutamate + ADP + phosphate + H(+) [RHEA:17129]
  Location: Cytoplasm
  Function: Part of the phosphoribosylformylglycinamidine synthase complex involved in the purines biosynthetic pathway. Catalyzes the ATP-dependent conversion of formylglycinamide ribonucleotide (FGAR) and glutamine to yield formylglycinamidine ribonucleotide (FGAM) and glutamate. The FGAM synthase complex is composed of three subunits. PurQ produces an ammonia molecule by converting glutamine to glutamate. PurL transfers the ammonia molecule to FGAR to form FGAM in an ATP-dependent manner. PurS interacts with PurQ and PurL and is thought to assist in the transfer of the ammonia molecule from PurQ to PurL.
  Evidence for the pathway: by sequence model
